spectinabilin (cpd46909) in ModelSEED biochemistry

formula C28H31NO6, charge 0, mass 477.556; SMILES COc1oc([C@H]2C/C(=C/C(C)=C/C(C)=C/C(C)=C/c3ccc([N+](=O)[O-])cc3)CO2)c(C)c(=O)c1C; InChIKey IZICQJAGBLBAMJ-QDYRYYKCSA-N

Synonyms: 2-methoxy-3,5-dimethyl-6-[(2R,4Z)-4-[(2E,4E,6E)-2,4,6-trimethyl-7-(4-nitrophenyl)hepta-2,4,6-trien-1-ylidene]oxolan-2-yl]pyran-4-one; neoaureothin

MetaCyc CPD-21806

Formed in:
- 2 O2 + 4 H+ + 4 Reduced-ferredoxins + deoxyspectinabilin <=> 3 H2O + 4 Oxidized-ferredoxins + spectinabilin (rxn58819)
- O2 + 2 H+ + 2 Reduced-ferredoxins + (7R)-7-hydroxydeoxyspectinabilin <=> 2 H2O + 2 Oxidized-ferredoxins + spectinabilin (rxn59931)